Increased, secretion of local growth factors
Key event 1032, AOP-Wiki

Level of organisation: Cellular
Cell type: eukaryotic cell
Component: process secretion (GO:0046903), object eukaryotic protein (PR:000036194), action increased
Upstream events: Activation of specific nuclear receptors, PPAR-gamma activation; Increased, adipogenesis; Increased, inflammation; Increase, Oxidative Stress
Downstream events: Increased, proliferation of mesenchymal cells; Increased, IGF-1 (mouse); Increased, Cell Proliferation (mesothelium)

Part of:
- PPARgamma activation leading to sarcomas in rats, mice, and hamsters (AOP 163, as key event)
- Chronic cytotoxicity of the serous membrane leading to pleural/peritoneal mesotheliomas in the rat. (AOP 171, as key event)